RHEA:38947: dodecanoate + reduced [NADPH--hemoprotein reductase] + O2 = 12-hydroxydodecanoate + oxidized [NADPH--hemoprotein reductase] + H2O + H(+)

Left side:
- dodecanoate: CHEBI:18262; formula C12H23O2, charge -1; SMILES CCCCCCCCCCCC(=O)[O-]
- reduced [NADPH--hemoprotein reductase]: GENERIC:11964; reactive part FMNH2 (CHEBI:57618)
- O2 [dioxygen]: CHEBI:15379; formula O2, charge 0; SMILES O=O
Right side:
- 12-hydroxydodecanoate [12-hydroxylaurate]: CHEBI:36204; formula C12H23O3, charge -1; SMILES O=C([O-])CCCCCCCCCCCO
- oxidized [NADPH--hemoprotein reductase]: GENERIC:11965; reactive part FMN (CHEBI:58210)
- H2O [water]: CHEBI:15377; formula H2O, charge 0; SMILES O
- H(+) [hydron]: CHEBI:15378; formula H, charge 1; SMILES [H+]
Reaction SMILES (left to right): CCCCCCCCCCCC(=O)[O-].CC1=C(C)C=C2C(=C1)NC1=C(NC(=O)NC1=O)N2C[C@H](O)[C@H](O)[C@H](O)COP(=O)([O-])[O-].O=O>>O=C([O-])CCCCCCCCCCCO.CC1=C(C)C=C2C(=C1)/N=C1/C(=O)[N-]C(=O)N=C1N2C[C@H](O)[C@H](O)[C@H](O)COP(=O)([O-])[O-].[H]O[H].[H+]
Status: approved, chemically balanced.
Gene Ontology function: GO:0140981 medium-chain fatty acid omega-hydroxylase activity
Cross-references: MetaCyc RXN-11336
Specific form of: an omega-methyl-medium-chain fatty acid + reduced [NADPH--hemoprotein reductase] + O2 = an omega-hydroxy-medium-chain fatty acid + oxidized [NADPH--hemoprotein reductase] + H2O + H(+) (RHEA:75279)

Enzymes curated in Swiss-Prot (21 proteins, 7 organisms):
- Homo sapiens (Human): CYP4B1, Cytochrome P450 4B1 (P13584; physiological direction left-to-right; by similarity); CYP4A11, Cytochrome P450 4A11 (Q02928; physiological direction left-to-right; experimental; PMID:10553002, PMID:10620324, PMID:15611369, PMID:1739747, PMID:18065749, PMID:8914854); CYP4A22, Cytochrome P450 4A22 (Q5TCH4; experimental; PMID:10860550, PMID:31199497); CYP4V2, Cytochrome P450 4V2 (Q6ZWL3; physiological direction left-to-right; experimental; PMID:19661213); CYP4F11, Cytochrome P450 4F11 (Q9HBI6; physiological direction left-to-right; experimental; PMID:18065749)
- Mus musculus (Mouse): Cyp4a12b, Cytochrome P450 4A12B (A2A974; physiological direction left-to-right; experimental; PMID:17112342); Cyp4a14, Cytochrome P450 4A14 (O35728; physiological direction left-to-right; experimental; PMID:17112342); Cyp4a10, Cytochrome P450 4A10 (O88833; physiological direction left-to-right; experimental; PMID:17112342); Cyp4b1, Cytochrome P450 4B1 (Q64462; physiological direction left-to-right; experimental; PMID:7639529); Cyp4a12a, Cytochrome P450 4A12A (Q91WL5; physiological direction left-to-right; experimental; PMID:17112342); Cyp4v2, Cytochrome P450 4V2 (Q9DBW0; physiological direction left-to-right; by similarity)
- Petunia hybrida (Petunia): CYP76B9, Lauric acid 10-hydroxylase (Q14T82; physiological direction left-to-right; experimental; PMID:17213671)
- Rattus norvegicus (Rat): Cyp4v2, Cytochrome P450 4V2 (A2RRT9; physiological direction left-to-right; by similarity); Cyp4a10, Cytochrome P450 4A10 (P08516; physiological direction left-to-right; experimental; PMID:10362749, PMID:10620324, PMID:3027069); Cyp4b1, Cytochrome P450 4B1 (P15129; physiological direction left-to-right; experimental; PMID:2229008); Cyp4a2, Cytochrome P450 4A2 (P20816; physiological direction left-to-right; experimental; PMID:10620324, PMID:10869363); Cyp4a14, Cytochrome P450 4A14 (P20817; physiological direction left-to-right; experimental; PMID:10869363); Cyp4a12, Cytochrome P450 4A12 (P24464; physiological direction left-to-right; experimental; PMID:10620324, PMID:10869363, PMID:15618658)
- Sus scrofa (Pig): CYP2D25, Vitamin D(3) 25-hydroxylase (O46658; experimental; PMID:1445236, PMID:2169238)
- Oryctolagus cuniculus (Rabbit): CYP4B1, Cytochrome P450 4B1 (P15128; physiological direction left-to-right; by similarity)
- Pongo abelii (Sumatran orangutan) (Pongo pygmaeus abelii): CYP4V2, Cytochrome P450 4V2 (Q5RCN6; physiological direction left-to-right; by similarity)

Literature: PMID:18433732, PMID:16662431, PMID:10553002, PMID:19661213, PMID:2169238, PMID:17213671, PMID:8914854
